Relations of Homo sapiens KRTAP3-1 in Comparative Toxicogenomics Database, through Pathway Commons

KRTAP3-1 is affected by 17beta-estradiol [PMID 20106945, 21632981, 22574217]; 2,3,7,8-tetrachlorodibenzodioxine [PMID 20106945, 21632981]; Resveratrol [PMID 23557933]; Silver [PMID 26014281]; aflatoxin B1 [PMID 21632981, 21641981]; benzo[a]pyrene [PMID 20106945, 21632981, 21871943, 22316170, 27901495]; benzo[a]pyrene diol epoxide I [PMID 26238291]; birabresib [PMID 35486664]; bisphenol A [PMID 31601247]; copper(II) sulfate [PMID 19549813]; cylindrospermopsin [PMID 24921660]; fulvestrant [PMID 31601247]; tebuconazole [PMID 30458266]; tris(2-butoxyethyl) phosphate [PMID 29024780]; urethane [PMID 28818685].